Text mining of the figure suggests these Homo sapiens genes: POLD1, ARID1A, SETD2, ERCC1, SMO, TOPBP1, CDK9, KDM6A, RAD17, MTOR, ATRIP, ATM, ATR, CDK4, CDK1, WEE1, CDC25A, CDC25C, CDK6, CDK2, CCND1
Text mining of the figure suggests these Mus musculus genes: Pold1, Arid1a, Setd2, Ercc1, Smo, Topbp1, Cdk9, Kdm6a, Rad17, Mtor, Atrip, Atm, Atr, Cdk4, Cdk1, Wee1, Cdc25a, Cdc25c, Cdk6, Cdk2, Ccnd1

Caption: A) Ataxia-telangiectasia mutated (ATM) is recruited to and activated at DNA Double Strand Breaks (DSBs). Once activated, ATM phosphorylates p53 and CHK2, resulting in a G1/S cell cycle arrest via CDC25A and Cyclin-CDK (Cyclin-dependent kinase) complexes. Ataxia-telangiectasia and Rad3-related (ATR) is activated at persistent stretches of single strand DNA (ssDNA) coated by Replication Protein A (RPA); such ssDNA stretches occur at sites of resection or stalled replication forks. ATR primarily activates CHK1. CHK1 can signal via CDC25A to activate the intra S checkpoint or via CDC25A and WEE1 to activate the G2/M checkpoint, depending on the phase of the cell cycle the damage is detected in. DNA dependent protein kinase (DNA-PK), activated at DSBs, does not play a role in the regulation of cell cycle progression after DNA damage. Kinases discussed in this review are highlighted in red. Dashed arrows indicate indirect regulation. B) Candidate predictive biomarkers for ATM, ATR, DNA-PK, CHK1 and WEE1 discussed in this review. ALT: Alternative lengthening of telomeres.
Paper: Directing the use of DDR kinase inhibitors in cancer treatment. Inger Brandsma, et al. Expert Opin Investig Drugs. 2017 Dec;26(12):1341-1355. PMC6157710, F1
Pathway figure: Directing the use of DDR kinase inhibitors in cancer treatment
